Proposed model for UV-B mediated signal transduction pathway leading to activation of the TIA pathway
UV-B-induced signaling events leading to enhanced-production of catharanthine in Catharanthus roseus cell suspension cultures. Shilpa Ramani, et al. BMC Plant Biol. 2007;7:61-61. PMC2213653, Figure 9

Possible Homo sapiens genes, matched automatically to the figure's text: MAPK9, MAPK11, MAPK8, MAP2K7, MAPK10, MAPK13, MAPK3, MAPK14, MYL4, STATH, MAPK12, MAP2K6, MAPK1, MAP2K3, MAP2K5, MAP2K4
